Escherichia coli str. B substr. BL21(DE3) (BioModels MODEL2408040002): One carbon pool by folate
Organism: Escherichia coli
13 reactions and 12 genes.
The model assigns no subsystems; reactions are grouped by the KEGG pathway of their KEGG reaction, so a group may be only a fragment of its pathway.

1. Thymidylate synthase (TMDS), EC 2.1.1.45
   DUMP + 5,10-Methylenetetrahydrofolate -> 7,8-Dihydrofolate + DTMP  (cytosol)
   Genes: thyA

2. Dihydrofolate reductase (DHFR), EC 1.5.1.3
   7,8-Dihydrofolate + H+ + NADPH <-> NADP+ + 5,6,7,8-Tetrahydrofolate  (cytosol)
   Genes: folM or folA

3. Glycine hydroxymethyltransferase, reversible (GHMT2r), EC 2.1.2.1
   L-Serine + 5,6,7,8-Tetrahydrofolate <-> Glycine + H2O + 5,10-Methylenetetrahydrofolate  (cytosol)
   Genes: glyA

4. 5,10-methylenetetrahydrofolate reductase (NADH) (MTHFR2), EC 1.5.1.20
   2 H+ + 5,10-Methylenetetrahydrofolate + NADH -> 5-Methyltetrahydrofolate + NAD+  (cytosol)
   Genes: metF

5. Methionine synthase (METS), EC 2.1.1.13
   5-Methyltetrahydrofolate + L-Homocysteine -> H+ + L-Methionine + 5,6,7,8-Tetrahydrofolate  (cytosol)
   Genes: metH or metE

6. Phosphoribosylglycinamide formyltransferase (GARFT), EC 2.1.2.2
   10-Formyltetrahydrofolate + N1-(5-Phospho-D-ribosyl)glycinamide <-> N2-Formyl-N1-(5-phospho-D-ribosyl)glycinamide + H+ + 5,6,7,8-Tetrahydrofolate  (cytosol)
   Genes: purN

7. Formate-tetrahydrofolate ligase (FTHFLi), EC 6.3.4.3
   ATP + Formate + 5,6,7,8-Tetrahydrofolate -> 10-Formyltetrahydrofolate + ADP + Phosphate  (cytosol)

8. Formyltetrahydrofolate deformylase (FTHFD), EC 3.5.1.10
   10-Formyltetrahydrofolate + H2O -> Formate + H+ + 5,6,7,8-Tetrahydrofolate  (cytosol)
   Genes: purU

9. Phosphoribosylaminoimidazolecarboxamide formyltransferase (AICART), EC 2.1.2.3
   10-Formyltetrahydrofolate + 5-Amino-1-(5-Phospho-D-ribosyl)imidazole-4-carboxamide <-> 5-Formamido-1-(5-phospho-D-ribosyl)imidazole-4-carboxamide + 5,6,7,8-Tetrahydrofolate  (cytosol)
   Genes: purH

10. Methenyltetrahydrofolate cyclohydrolase (MTHFC), EC 3.5.4.9
   H2O + 5,10-Methenyltetrahydrofolate <-> 10-Formyltetrahydrofolate + H+  (cytosol)
   Genes: folD

11. Methylenetetrahydrofolate dehydrogenase (NADP) (MTHFD), EC 1.5.1.5
   5,10-Methylenetetrahydrofolate + NADP+ <-> 5,10-Methenyltetrahydrofolate + NADPH  (cytosol)
   Genes: folD

12. Tetrahydrofolate aminomethyltransferase (THFAT), EC 2.1.2.10
   H2O + 5,10-Methenyltetrahydrofolate -> 5-Formyltetrahydrofolate + H+  (cytosol)
   Genes: glyA

13. Aminomethyltransferase (FOMETRi), EC 2.1.2.10
   5-Formyltetrahydrofolate + H+ -> H2O + 5,10-Methenyltetrahydrofolate  (cytosol)
   Genes: fau

Genes: thyA, purU, glyA, purN, metH, metE, metF, folD, folM, folA, purH, fau